Dok5 (MGI:MGI:1924079)
GO-CAM causal activity model. Organism: Mus musculus.

Annotated activities:
- Dok5 acts causally upstream of or within positive regulation of MAPK cascade [PMID 11470823]
- Dok5 acts causally upstream of or within neuron differentiation [PMID 11470823]
- Dok5 acts causally upstream of or within regulation of neurotrophin TRK receptor signaling pathway [PMID 23954828]
- Dok5 acts causally upstream of or within cell surface receptor protein tyrosine kinase signaling pathway [PMID 11470823]
- Dok5 has protein binding; input Ret [PMID 11470823]
- Dok5 has protein binding; input Ntrk3 [PMID 23954828]